Major facilitator
Organism: Homo sapiens
Source: UniProt family, family

Members (22):
1. MFSD1, MFSD10, MFSD12, MFSD14A, MFSD14B, MFSD14CP, MFSD2A, MFSD2B, MFSD3, MFSD4A, MFSD4B, MFSD5, MFSD8, MFSD9, SLC18B1, SLC49A3, SLC49A4, SV2A, SV2B, SV2C, SVOP, SVOPL